DUSP8: pathway-derived functional interactions
Reactome functional interaction network. Organism: Homo sapiens.

- DUSP8 acts on [activation] MAPK11, MAPK14, MAPK3, MAPK8.